Reaction: (2R,3S)-2,3-dimethylmalate = dimethylmaleate + H2O
Mass and charge balanced.
Compounds:
- (2R,3S)-2,3-dimethylmalate (MNXM1364559; metacycM:CPD-61), C6H8O5, charge -2, SMILES C[C@H](C(=O)[O-])[C@](C)(O)C(=O)[O-]
- dimethylmaleate (MNXM731917; chebi:17081), C6H6O4, charge -2, SMILES C/C(C(=O)[O-])=C(\C)C(=O)[O-]
- H2O (WATER; mnx:WATER), H2O, charge 0, SMILES [H]O[H]

The same reaction in each source database:
- MetaCyc: (2R,3S)-2,3-dimethylmalate <=> dimethylmaleate + H2O

Names: dimethylmaleate hydratase
EC numbers: 4.2.1.85 (dimethylmaleate hydratase)
Source identifiers: MetaCyc DIMETHYLMALEATE-HYDRATASE-RXN
MetaNetX MNXR198713
